Pathway figure: Powerful Plant Antioxidants: A New Biosustainable Approach to the Production of Rosmarinic Acid
Paper: Powerful Plant Antioxidants: A New Biosustainable Approach to the Production of Rosmarinic Acid. Abbas Khojasteh, et al. Antioxidants (Basel). 2020 Dec;9(12):1273. PMC7765155, F2

Caption: Scheme of the biosynthetic pathway of rosmarinic acid in Coleus blumei. PAL: phenylalanine ammonialyase, C4H: cinnamic acid 4-hydroxylase, 4CL: 4- coumarate:coenzyme A ligase, TAT: tyrosine aminotransferase, HPPR: hydroxyphenylpyruvate reductase, HPPD: hydroxyphenylpyruvate dioxygenase, RAS: rosmarinic acid synthase, 4C-pHPL 3/3′-H 4-coumaroyl-4′-hydroxyphenyllactate 3/3′-hydroxylase(s), Caf-pHPL 3H caffeoyl-4′-hydroxyphenyllactate 3-hydroxylase, 4C-DHPL 3H 4-coumaroyl-3,4-dihydroxyphenyllactate 3-hydroxylase (modified from Hücherig and Petersen, 2013 [] ).
